bisphenol A (part 30 of 39)
Homo sapiens, Comparative Toxicogenomics Database, MeSH C006780

- bisphenol A inhibits the reaction [SLC22A8 protein results in increased uptake of estrone sulfate] (PMID 27989701)
- [ginger extract results in increased abundance of Oils, Volatile] inhibits the reaction [bisphenol A results in increased expression of SLC23A1 protein] (PMID 33376534)
- [bisphenol A co-treated with Fulvestrant] results in decreased methylation of SLC24A2 gene (PMID 31601247)
- [bisphenol A co-treated with Fulvestrant] results in increased methylation of SLC25A21 gene (PMID 31601247)
- [bisphenol A co-treated with Fulvestrant] results in decreased methylation of SLC25A26 gene (PMID 31601247)
- [bisphenol A co-treated with Fulvestrant] results in increased methylation of SLC25A29 gene (PMID 31601247)
- [ginger extract results in increased abundance of Oils, Volatile] inhibits the reaction [bisphenol A results in increased expression of SLC25A3 protein] (PMID 33376534)
- [bisphenol A co-treated with Fulvestrant] results in increased methylation of SLC25A4 gene (PMID 31601247)
- [bisphenol A co-treated with Fulvestrant] results in decreased methylation of SLC25A41 gene (PMID 31601247)
- [bisphenol A co-treated with Fulvestrant] results in increased methylation of SLC25A43 gene (PMID 31601247)
- [bisphenol A co-treated with Fulvestrant] results in decreased methylation of SLC28A1 gene (PMID 31601247)
- [bisphenol A co-treated with Fulvestrant] results in decreased methylation of SLC29A1 gene (PMID 31601247)
- bisphenol A results in increased activity of and affects the localization of SLC2A1 protein (PMID 32403449)
- [bisphenol A results in increased activity of and affects the localization of SLC2A1 protein] which results in increased uptake of Glucose (PMID 32403449)
- [bisphenol A co-treated with Fulvestrant] results in increased methylation of SLC2A12 gene (PMID 31601247)
- [bisphenol A co-treated with Fulvestrant] results in increased methylation of SLC2A13 gene (PMID 31601247)
- [bisphenol A co-treated with Fulvestrant] results in increased methylation of SLC2A5 gene (PMID 31601247)
- [bisphenol A co-treated with Fulvestrant] results in increased methylation of SLC2A8 gene (PMID 31601247)
- [bisphenol A co-treated with Fulvestrant] results in increased methylation of SLC2A9 gene (PMID 31601247)
- [bisphenol A co-treated with Fulvestrant] results in increased methylation of SLC30A5 gene (PMID 31601247)
- [bisphenol A co-treated with Fulvestrant] results in decreased methylation of SLC30A9 gene (PMID 31601247)
- [bisphenol A co-treated with Fulvestrant] results in increased methylation of SLC35F3 gene (PMID 31601247)
- [bisphenol A co-treated with Fulvestrant] results in decreased methylation of SLC3A2 gene (PMID 31601247)
- [bisphenol A co-treated with Fulvestrant] results in increased methylation of SLC45A1 gene (PMID 31601247)
- [bisphenol A co-treated with Fulvestrant] results in increased methylation of SLC47A1 gene (PMID 31601247)
- bisphenol A inhibits the reaction [SLC47A1 protein results in increased uptake of Tetraethylammonium] (PMID 27989701)
- [bisphenol A co-treated with Fulvestrant] results in increased methylation of SLC47A2 gene (PMID 31601247)
- [bisphenol A co-treated with Fulvestrant] results in decreased methylation of SLC4A4 gene (PMID 31601247)
- [bisphenol A co-treated with Fulvestrant] results in increased methylation of SLC4A5 gene (PMID 31601247)
- [bisphenol A co-treated with Fulvestrant] results in increased methylation of SLC50A1 gene (PMID 31601247)
- [bisphenol A co-treated with Fulvestrant] results in increased methylation of SLC51A gene (PMID 31601247)
- [bisphenol A co-treated with Fulvestrant] results in decreased methylation of SLC5A9 gene (PMID 31601247)
- [bisphenol A co-treated with Fulvestrant] results in decreased methylation of SLC6A12 gene (PMID 31601247)
- [bisphenol A co-treated with Fulvestrant] results in increased methylation of SLC6A15 gene (PMID 31601247)
- [bisphenol A co-treated with Fulvestrant] results in increased methylation of SLC6A19 gene (PMID 31601247)
- [bisphenol A co-treated with Fulvestrant] results in increased methylation of SLC6A2 gene (PMID 31601247)
- [bisphenol A co-treated with Fulvestrant] results in decreased methylation of SLC6A20 gene (PMID 31601247)
- [bisphenol A co-treated with Fulvestrant] results in decreased methylation of SLC6A3 gene (PMID 31601247)
- [bisphenol A co-treated with Fulvestrant] results in decreased methylation of SLC6A4 gene (PMID 31601247)
- [bisphenol A co-treated with Fulvestrant] results in increased methylation of SLC6A6 gene (PMID 31601247)
- [bisphenol A co-treated with Fulvestrant] results in decreased methylation of SLC71A3P gene (PMID 31601247)
- [bisphenol A co-treated with Fulvestrant] results in increased methylation of SLC7A6 gene (PMID 31601247)
- [bisphenol A co-treated with Fulvestrant] affects the methylation of SLC8A1 gene (PMID 31601247)
- [bisphenol A co-treated with Fulvestrant] results in increased methylation of SLC9A3 gene (PMID 31601247)
- bisphenol A inhibits the reaction [SLCO1B1 protein results in increased uptake of estrone sulfate] (PMID 27989701)
- bisphenol A inhibits the reaction [SLCO1B3 protein results in increased uptake of Fluorescein] (PMID 27989701)
- [bisphenol A co-treated with Fulvestrant] results in increased methylation of SLIT3 gene (PMID 31601247)
- [bisphenol A co-treated with Fulvestrant] results in decreased methylation of SLITRK6 gene (PMID 31601247)
- HTS 466284 inhibits the reaction [bisphenol A results in increased phosphorylation of SMAD2 protein] (PMID 39809339)
- thermozymocidin inhibits the reaction [bisphenol A results in increased phosphorylation of SMAD2 protein] (PMID 39809339)
- [bisphenol A co-treated with Fulvestrant] affects the methylation of SMAD3 gene (PMID 31601247)
- Fulvestrant inhibits the reaction [bisphenol A results in decreased phosphorylation of SMAD3 protein] (PMID 24308608, 26407941)
- Genistein inhibits the reaction [bisphenol A results in decreased phosphorylation of SMAD3 protein] (PMID 26407941)
- HTS 466284 inhibits the reaction [bisphenol A results in increased phosphorylation of SMAD3 protein] (PMID 39809339)
- thermozymocidin inhibits the reaction [bisphenol A results in increased phosphorylation of SMAD3 protein] (PMID 39809339)
- [bisphenol A co-treated with Fulvestrant] results in decreased methylation of SMAD7 gene (PMID 31601247)
- [bisphenol A co-treated with Fulvestrant] results in increased methylation of SMAP2 gene (PMID 31601247)
- bisphenol A results in decreased expression of and results in increased methylation of SMG1P4 mRNA (PMID 38354435)
- [[ginger extract results in increased abundance of Oils, Volatile] which co-treated with bisphenol A] affects the expression of SMG5 protein (PMID 33376534)
- [bisphenol A co-treated with Fulvestrant] results in increased methylation of SMG6 gene (PMID 31601247)
- [bisphenol A co-treated with Fulvestrant] results in decreased methylation of SMIM12 gene (PMID 31601247)
- [bisphenol A co-treated with Fulvestrant] results in increased methylation of SMIM13 gene (PMID 31601247)
- [bisphenol A co-treated with Fulvestrant] results in increased methylation of SMIM21 gene (PMID 31601247)
- [bisphenol A co-treated with Fulvestrant] results in increased methylation of SMIM35 gene (PMID 31601247)
- [bisphenol A co-treated with Fulvestrant] results in decreased methylation of SMR3B gene (PMID 31601247)
- [bisphenol A co-treated with Fulvestrant] results in decreased methylation of SMYD4 gene (PMID 31601247)
- 3,3'-diindolylmethane inhibits the reaction [bisphenol A results in increased expression of SNAI1 protein] (PMID 28844962)
- Fulvestrant inhibits the reaction [bisphenol A results in increased expression of SNAI1 mRNA] (PMID 25690688)
- Fulvestrant inhibits the reaction [bisphenol A results in increased expression of SNAI1 protein] (PMID 25690688, 28844962)
- HTS 466284 inhibits the reaction [bisphenol A results in increased expression of SNAI1 mRNA] (PMID 39809339)
- HTS 466284 inhibits the reaction [bisphenol A results in increased expression of SNAI1 protein] (PMID 39809339)
- [Phenolsulfonphthalein co-treated with bisphenol A deficiency] results in increased expression of SNAI1 protein (PMID 31629898)
- [Phenolsulfonphthalein deficiency co-treated with bisphenol A deficiency] results in decreased expression of SNAI1 protein (PMID 31629898)
- [Phenolsulfonphthalein deficiency co-treated with bisphenol A] results in increased expression of SNAI1 protein (PMID 31629898)
- thermozymocidin inhibits the reaction [bisphenol A results in increased expression of SNAI1 mRNA] (PMID 39809339)
- thermozymocidin inhibits the reaction [bisphenol A results in increased expression of SNAI1 protein] (PMID 39809339)
- 3,3'-diindolylmethane inhibits the reaction [bisphenol A results in increased expression of SNAI2 protein] (PMID 28844962)
- Fulvestrant inhibits the reaction [bisphenol A results in increased expression of SNAI2 mRNA] (PMID 25690688)
- Fulvestrant inhibits the reaction [bisphenol A results in increased expression of SNAI2 protein] (PMID 28844962)
- plerixafor inhibits the reaction [bisphenol A results in increased expression of SNAI2 protein] (PMID 28844962)
- [bisphenol A co-treated with Fulvestrant] results in decreased methylation of SND1 gene (PMID 31601247)
- [bisphenol A co-treated with Fulvestrant] results in increased methylation of SNHG6 gene (PMID 31601247)
- [bisphenol A co-treated with Fulvestrant] results in increased methylation of SNORD114-22 gene (PMID 31601247)
- [bisphenol A co-treated with Fulvestrant] results in decreased methylation of SNORD114-7 gene (PMID 31601247)
- [bisphenol A co-treated with Fulvestrant] results in decreased methylation of SNORD115-11 gene (PMID 31601247)
- [bisphenol A co-treated with Fulvestrant] results in increased methylation of SNRNP40 gene (PMID 31601247)
- [ginger extract results in increased abundance of Oils, Volatile] inhibits the reaction [bisphenol A results in increased expression of SNRPE protein] (PMID 33376534)
- [bisphenol A co-treated with Fulvestrant] results in increased methylation of SNTB1 gene (PMID 31601247)
- [bisphenol A co-treated with Fulvestrant] affects the methylation of SNTG2 gene (PMID 31601247)
- [bisphenol A co-treated with Fulvestrant] results in increased methylation of SNX10 gene (PMID 31601247)
- [bisphenol A co-treated with Fulvestrant] results in increased methylation of SNX19 gene (PMID 31601247)
- [bisphenol A co-treated with Fulvestrant] results in increased methylation of SNX29 gene (PMID 31601247)
- [bisphenol A co-treated with Fulvestrant] results in decreased methylation of SNX31 gene (PMID 31601247)
- [[ginger extract results in increased abundance of Oils, Volatile] which co-treated with bisphenol A] affects the expression of SNX9 protein (PMID 33376534)
- Acetylcysteine inhibits the reaction [bisphenol A results in decreased expression of SOD1 protein] (PMID 37944787)
- Acetylcysteine inhibits the reaction [bisphenol A results in increased expression of SOD1 mRNA] (PMID 32023790)
- Calcitriol inhibits the reaction [bisphenol A results in decreased expression of SOD1 mRNA] (PMID 38421590)
- Acetylcysteine inhibits the reaction [bisphenol A results in increased expression of SOD2 mRNA] (PMID 32023790)
- [ginger extract results in increased abundance of Oils, Volatile] inhibits the reaction [bisphenol A results in increased expression of SOD2 protein] (PMID 33376534)
- SOD2 polymorphism affects the susceptibility to bisphenol A (PMID 26922413)
- [bisphenol A co-treated with Fulvestrant] results in decreased methylation of SORBS1 gene (PMID 31601247)
- [bisphenol A co-treated with Fulvestrant] results in increased methylation of SORCS1 gene (PMID 31601247)
- [bisphenol A co-treated with Fulvestrant] affects the methylation of SORCS2 gene (PMID 31601247)
- [bisphenol A co-treated with Fulvestrant] results in increased methylation of SORL1 gene (PMID 31601247)
- [bisphenol A co-treated with Fulvestrant] results in increased methylation of SOS1 gene (PMID 31601247)
- [bisphenol A co-treated with Fulvestrant] results in increased methylation of SOS2 gene (PMID 31601247)
- [bisphenol A co-treated with Fulvestrant] results in decreased methylation of SOSTDC1 gene (PMID 31601247)
- bisphenol A affects the reaction [Bucladesine affects the expression of SOX1 mRNA] (PMID 31400064)
- bisphenol A affects the reaction [Bucladesine affects the expression of SOX1 protein] (PMID 31400064)
- [bisphenol A co-treated with Fulvestrant] affects the methylation of SOX5 gene (PMID 31601247)
- [bisphenol A co-treated with Fulvestrant] results in decreased methylation of SOX6 gene (PMID 31601247)
- [Estradiol co-treated with bisphenol A] results in increased expression of SP1 mRNA (PMID 29783106)
- [bisphenol A co-treated with Fulvestrant] results in increased methylation of SP110 gene (PMID 31601247)
- [bisphenol A co-treated with Fulvestrant] results in increased methylation of SP140 gene (PMID 31601247)
- bisphenol A inhibits the reaction [beta-glycerophosphoric acid results in increased expression of SP7 protein] (PMID 35780740)
- SR 3335 inhibits the reaction [bisphenol A results in decreased expression of SP7 protein] (PMID 35780740)
- [bisphenol A co-treated with Fulvestrant] results in increased methylation of SPAG6 gene (PMID 31601247)
- [bisphenol A co-treated with Fulvestrant] affects the methylation of SPAG9 gene (PMID 31601247)
- [bisphenol A co-treated with Fulvestrant] results in increased methylation of SPATA13 gene (PMID 31601247)
- [bisphenol A co-treated with Fulvestrant] results in decreased methylation of SPATA16 gene (PMID 31601247)
- [bisphenol A co-treated with Fulvestrant] results in increased methylation of SPATA41 gene (PMID 31601247)
- [bisphenol A co-treated with Fulvestrant] results in increased methylation of SPATS2 gene (PMID 31601247)
- [bisphenol A co-treated with Fulvestrant] results in decreased methylation of SPDEF gene (PMID 31601247)
- [bisphenol A co-treated with Fulvestrant] results in decreased methylation of SPECC1 gene (PMID 31601247)
- [bisphenol A co-treated with Fulvestrant] results in increased methylation of SPIDR gene (PMID 31601247)
- [bisphenol A co-treated with Fulvestrant] results in increased methylation of SPIN1 gene (PMID 31601247)
- [bisphenol A co-treated with Fulvestrant] affects the methylation of SPMIP3 gene (PMID 31601247)
- [bisphenol A co-treated with Fulvestrant] results in increased methylation of SPOPL gene (PMID 31601247)
- [bisphenol A co-treated with Fulvestrant] results in increased methylation of SPPL2B gene (PMID 31601247)
- [bisphenol A co-treated with Fulvestrant] results in decreased methylation of SPRED1 gene (PMID 31601247)
- [bisphenol A co-treated with Fulvestrant] results in decreased methylation of SPRED2 gene (PMID 31601247)
- [ginger extract results in increased abundance of Oils, Volatile] inhibits the reaction [bisphenol A results in increased expression of SPTBN2 protein] (PMID 33376534)
- [bisphenol A co-treated with Fulvestrant] results in increased methylation of SPTBN4 gene (PMID 31601247)
- thermozymocidin inhibits the reaction [bisphenol A results in increased expression of SPTLC1 mRNA] (PMID 39809339)
- thermozymocidin inhibits the reaction [bisphenol A results in increased expression of SPTLC1 protein] (PMID 39809339)
- [3-methyladenine co-treated with bisphenol A] results in increased expression of SQSTM1 protein (PMID 34281243)
- 3-methyladenine inhibits the reaction [bisphenol A results in decreased expression of SQSTM1 protein] (PMID 38103660, 38326183)
- Chloroquine inhibits the reaction [bisphenol A results in decreased expression of SQSTM1 protein] (PMID 38326183)
- AG 1879 inhibits the reaction [bisphenol A results in increased phosphorylation of SRC protein] (PMID 18544561)
- 4-phenylbutyric acid inhibits the reaction [bisphenol A results in increased expression of SREBF1 mRNA] (PMID 36670177)
- N-piperidinyl-(8-chloro-1-(2,4-dichlorophenyl)-1,4,5,6-tetrahydrobenzo(6,7)cyclohepta(1,2-c)pyrazole-3-carboxamide) inhibits the reaction [bisphenol A results in increased expression of SREBF1 mRNA] (PMID 27014939)
- sulforaphane inhibits the reaction [bisphenol A results in increased expression of SREBF1 mRNA] (PMID 36670177)
- SREBF2 promotes the reaction [bisphenol A results in increased import of Cholesterol] (PMID 28057006)
- [bisphenol A co-treated with Fulvestrant] affects the methylation of SRGAP3 gene (PMID 31601247)
- [Phenolsulfonphthalein deficiency co-treated with bisphenol A] results in increased expression of SRP14 protein (PMID 31629898)
- [bisphenol A co-treated with Fulvestrant] affects the methylation of SRPK2 gene (PMID 31601247)
- [bisphenol A co-treated with Fulvestrant] results in increased methylation of SRPX gene (PMID 31601247)
- [bisphenol A co-treated with Fulvestrant] results in increased methylation of SRSF10 gene (PMID 31601247)
- [bisphenol A co-treated with Fulvestrant] results in decreased methylation of SRSF12 gene (PMID 31601247)
- [[ginger extract results in increased abundance of Oils, Volatile] which co-treated with bisphenol A] affects the expression of SRSF9 protein (PMID 33376534)
- [Phenolsulfonphthalein deficiency co-treated with bisphenol A] results in increased expression of SSBP1 protein (PMID 31629898)
- [bisphenol A co-treated with Fulvestrant] results in decreased methylation of SSBP3 gene (PMID 31601247)
- [ginger extract results in increased abundance of Oils, Volatile] inhibits the reaction [bisphenol A results in increased expression of SSR4 protein] (PMID 33376534)
- [bisphenol A co-treated with Fulvestrant] results in increased methylation of SSU72 gene (PMID 31601247)
- [bisphenol A co-treated with Fulvestrant] results in increased methylation of SSUH2 gene (PMID 31601247)
- [bisphenol A co-treated with Fulvestrant] results in increased methylation of ST6GAL2 gene (PMID 31601247)
- [bisphenol A co-treated with Fulvestrant] results in increased methylation of STAG1 gene (PMID 31601247)
- [bisphenol A co-treated with Fulvestrant] results in increased methylation of STAG2 gene (PMID 31601247)
- [[ginger extract results in increased abundance of Oils, Volatile] which co-treated with bisphenol A] affects the expression of STAM2 protein (PMID 33376534)
- 2-chloro-5-nitrobenzanilide inhibits the reaction [bisphenol A results in increased expression of STAR mRNA] (PMID 31075703)
- Fulvestrant inhibits the reaction [bisphenol A results in increased expression of STAR protein] (PMID 30206973)
- RTKI cpd inhibits the reaction [bisphenol A results in increased expression of STAR mRNA] (PMID 31075703)
- U 0126 inhibits the reaction [bisphenol A results in increased expression of STAR mRNA] (PMID 31075703)
- [bisphenol A co-treated with Fulvestrant] affects the methylation of STARD13 gene (PMID 31601247)
- [bisphenol A co-treated with Fulvestrant] results in increased methylation of STARD3NL gene (PMID 31601247)
- [naringenin metabolite co-treated with bisphenol A] results in decreased expression of STAT1 mRNA (PMID 36235125)
- bisphenol A results in increased phosphorylation of and affects the localization of STAT3 protein (PMID 28466560)
- pyrazolanthrone inhibits the reaction [bisphenol A results in increased phosphorylation of STAT3 protein] (PMID 24349194)
- RTKI cpd inhibits the reaction [bisphenol A results in increased expression of STAT3 mRNA] (PMID 21909620)
- STAT3 results in increased susceptibility to bisphenol A (PMID 21909620)
- [Tetradecanoylphorbol Acetate co-treated with bisphenol A] results in decreased phosphorylation of STAT3 protein (PMID 25128825)
- [bisphenol A co-treated with Fulvestrant] results in decreased methylation of STAU2 gene (PMID 31601247)
- [bisphenol A co-treated with Fulvestrant] results in increased methylation of STK11 gene (PMID 31601247)
- [bisphenol A co-treated with Fulvestrant] results in decreased methylation of STK24 gene (PMID 31601247)
- [bisphenol A co-treated with Fulvestrant] results in decreased methylation of STK31 gene (PMID 31601247)
- [bisphenol A co-treated with Fulvestrant] results in increased methylation of STK32C gene (PMID 31601247)
- [bisphenol A co-treated with Fulvestrant] results in increased methylation of STMND1 gene (PMID 31601247)
- [bisphenol A co-treated with Fulvestrant] results in increased methylation of STOX2 gene (PMID 31601247)
- [bisphenol A co-treated with Fulvestrant] results in increased methylation of STPG2 gene (PMID 31601247)
- [bisphenol A co-treated with Fulvestrant] results in increased methylation of STRIP1 gene (PMID 31601247)
- [ginger extract results in increased abundance of Oils, Volatile] inhibits the reaction [bisphenol A results in increased expression of STT3A protein] (PMID 33376534)
- [bisphenol A co-treated with Fulvestrant] results in increased methylation of STX18 gene (PMID 31601247)
- [bisphenol A co-treated with Fulvestrant] results in decreased methylation of STX8 gene (PMID 31601247)
- [bisphenol A co-treated with Fulvestrant] results in increased methylation of SUGP1 gene (PMID 31601247)
- 4-nitrophenol inhibits the reaction [SULT1A1 protein results in decreased sulfation of bisphenol A] (PMID 12206822)
- Quercetin inhibits the reaction [SULT1A1 protein results in decreased sulfation of bisphenol A] (PMID 12206822)
- SULT1A1 protein results in increased metabolism of bisphenol A (PMID 10623578)
- SULT1A1 protein results in increased sulfation of bisphenol A (PMID 11425650, 12206822)
- [bisphenol A co-treated with Fulvestrant] results in increased methylation of SULT1B1 gene (PMID 31601247)
- SULT1B1 protein results in increased metabolism of bisphenol A (PMID 10623578)
- bisphenol A inhibits the reaction [Progesterone results in increased expression of SULT1E1 mRNA] (PMID 22414680)
- SULT1E1 protein results in decreased susceptibility to bisphenol A (PMID 27491884)
- SULT1E1 protein results in increased sulfation of bisphenol A (PMID 11425650)
- SULT2A1 protein results in increased metabolism of bisphenol A (PMID 10623578)
- SULT2A1 protein results in increased susceptibility to bisphenol A (PMID 27491884)
- [bisphenol A co-treated with Fulvestrant] results in increased methylation of SUN1 gene (PMID 31601247)
- [bisphenol A co-treated with Fulvestrant] results in increased methylation of SVOPL gene (PMID 31601247)
- [bisphenol A co-treated with Fulvestrant] affects the methylation of SWAP70 gene (PMID 31601247)
- [bisphenol A co-treated with Fulvestrant] results in increased methylation of SYBU gene (PMID 31601247)
- 2-(7-(3,4-dimethoxyphenyl)imidazo(1,2-c)pyrimidin-5-ylamino)nicotinamide inhibits the reaction [bisphenol A results in increased phosphorylation of SYK protein] (PMID 37257343)
- [bisphenol A co-treated with Fulvestrant] results in increased methylation of SYNDIG1 gene (PMID 31601247)
- [bisphenol A co-treated with Fulvestrant] results in decreased methylation of SYNE1 gene (PMID 31601247)
- [bisphenol A co-treated with Fulvestrant] affects the methylation of SYNE2 gene (PMID 31601247)
- [bisphenol A co-treated with Fulvestrant] results in increased methylation of SYNGAP1 gene (PMID 31601247)
- [bisphenol A co-treated with Fulvestrant] results in increased methylation of SYNGR2 gene (PMID 31601247)
- [bisphenol A co-treated with Fulvestrant] results in increased methylation of SYNJ2BP gene (PMID 31601247)
- [bisphenol A co-treated with Fulvestrant] results in increased methylation of SYT3 gene (PMID 31601247)
- [bisphenol A co-treated with Fulvestrant] results in decreased methylation of SYT4 gene (PMID 31601247)
- [bisphenol A co-treated with Fulvestrant] results in increased methylation of SYT9 gene (PMID 31601247)
- [bisphenol A co-treated with Fulvestrant] results in increased methylation of SYTL3 gene (PMID 31601247)
- [bisphenol A co-treated with Fulvestrant] results in decreased methylation of SZT2 gene (PMID 31601247)
- [bisphenol A co-treated with Fulvestrant] results in increased methylation of TACR1 gene (PMID 31601247)
- [naringenin metabolite co-treated with bisphenol A] results in decreased expression of TADA3 mRNA (PMID 36235125)
- [bisphenol A co-treated with Fulvestrant] results in decreased methylation of TAF10 gene (PMID 31601247)
- [bisphenol A co-treated with Fulvestrant] results in decreased methylation of TAF1L gene (PMID 31601247)
- [bisphenol A co-treated with Fulvestrant] results in increased methylation of TAF6L gene (PMID 31601247)
- [bisphenol A co-treated with Fulvestrant] results in increased methylation of TAF8 gene (PMID 31601247)
- [bisphenol A co-treated with Fulvestrant] results in decreased methylation of TAFA5 gene (PMID 31601247)
- [bisphenol A co-treated with Fulvestrant] results in increased methylation of TAGAP gene (PMID 31601247)
- [bisphenol A co-treated with Fulvestrant] results in increased methylation of TAL1 gene (PMID 31601247)
- [bisphenol A co-treated with Fulvestrant] results in increased methylation of TANC2 gene (PMID 31601247)
- [bisphenol A co-treated with Fulvestrant] results in decreased methylation of TAPBP gene (PMID 31601247)
- [bisphenol A co-treated with Fulvestrant] results in increased methylation of TAPBPL gene (PMID 31601247)
- [bisphenol A co-treated with Fulvestrant] results in decreased methylation of TAX1BP1 gene (PMID 31601247)
- [bisphenol A co-treated with Fulvestrant] results in decreased methylation of TBATA gene (PMID 31601247)
- [bisphenol A co-treated with Fulvestrant] results in decreased methylation of TBC1D14 gene (PMID 31601247)
- [bisphenol A co-treated with Fulvestrant] results in increased methylation of TBC1D16 gene (PMID 31601247)
- [bisphenol A co-treated with Fulvestrant] results in increased methylation of TBC1D2 gene (PMID 31601247)
- [bisphenol A co-treated with Fulvestrant] results in increased methylation of TBC1D22A gene (PMID 31601247)
- [bisphenol A co-treated with Fulvestrant] results in increased methylation of TBC1D23 gene (PMID 31601247)
- [bisphenol A co-treated with Fulvestrant] results in decreased methylation of TBC1D5 gene (PMID 31601247)
- [bisphenol A co-treated with Fulvestrant] affects the methylation of TBCD gene (PMID 31601247)
- [bisphenol A co-treated with Fulvestrant] results in increased methylation of TBL1X gene (PMID 31601247)
- [bisphenol A co-treated with Fulvestrant] results in increased methylation of TBL1XR1 gene (PMID 31601247)
- [bisphenol A co-treated with Fulvestrant] results in decreased methylation of TBRG4 gene (PMID 31601247)
- [bisphenol A co-treated with Fulvestrant] results in decreased methylation of TBX1 gene (PMID 31601247)
- [bisphenol A co-treated with Fulvestrant] results in increased methylation of TBX2 gene (PMID 31601247)
- [bisphenol A co-treated with Fulvestrant] results in decreased methylation of TBX3 gene (PMID 31601247)
- [bisphenol A co-treated with Fulvestrant] results in decreased methylation of TBX5 gene (PMID 31601247)
- [bisphenol A co-treated with Fulvestrant] results in increased methylation of TBXA2R gene (PMID 31601247)
- [bisphenol A co-treated with Fulvestrant] affects the methylation of TCF12 gene (PMID 31601247)
- [bisphenol A co-treated with Fulvestrant] results in decreased methylation of TCF4 gene (PMID 31601247)
- [bisphenol A co-treated with Fulvestrant] results in increased methylation of TCF7L1 gene (PMID 31601247)
- [bisphenol A co-treated with Fulvestrant] results in decreased methylation of TCN1 gene (PMID 31601247)
- [[ginger extract results in increased abundance of Oils, Volatile] which co-treated with bisphenol A] affects the expression of TCOF1 protein (PMID 33376534)
- [bisphenol A co-treated with Fulvestrant] results in increased methylation of TDP1 gene (PMID 31601247)
- [bisphenol A co-treated with Fulvestrant] results in increased methylation of TDRP gene (PMID 31601247)
- [bisphenol A co-treated with Fulvestrant] results in decreased methylation of TEAD1 gene (PMID 31601247)
- [bisphenol A co-treated with Fulvestrant] results in decreased methylation of TECPR2 gene (PMID 31601247)
- [bisphenol A co-treated with Fulvestrant] affects the methylation of TENM2 gene (PMID 31601247)
- [bisphenol A co-treated with Fulvestrant] results in decreased methylation of TENM3 gene (PMID 31601247)
- [bisphenol A co-treated with Fulvestrant] affects the methylation of TENM4 gene (PMID 31601247)
- [bisphenol A co-treated with Fulvestrant] results in decreased methylation of TENT5A gene (PMID 31601247)
- 1,3-bis(4-hydroxyphenyl)-4-methyl-5-(4-(2-piperidinylethoxy)phenol)-1H-pyrazole inhibits the reaction [bisphenol A results in decreased activity of TERT protein] (PMID 29192164)
- 4-(2-phenyl-5,7-bis(trifluoromethyl)pyrazolo(1,5-a)pyrimidin-3-yl)phenol inhibits the reaction [bisphenol A results in decreased activity of TERT protein] (PMID 29192164)
- 4-(6-bromo-1,3-benzodioxol-5-yl)-3a,4,5,9b-3H-cyclopenta(c)quinoline inhibits the reaction [bisphenol A results in decreased activity of TERT protein] (PMID 29192164)
- [bisphenol A co-treated with Fulvestrant] results in decreased methylation of TERT gene (PMID 31601247)
- G36 compound inhibits the reaction [bisphenol A results in decreased activity of TERT protein] (PMID 29192164)
- U 0126 inhibits the reaction [bisphenol A results in decreased activity of TERT protein] (PMID 29192164)
- [bisphenol A co-treated with Fulvestrant] results in increased methylation of TESPA1 gene (PMID 31601247)
